N/A, Cyanosis occurs
Key event 321, AOP-Wiki

Level of organisation: Individual
Component: object Cyanosis (D003490), action occurrence
Upstream events: N/A, Methemoglobinemia, decreased hemoglobin, hematocrit, red blood cell number

Part of:
- Oxidation of iron in hemoglobin leading to hematotoxicity (AOP 31, as adverse outcome)